A pathway in Bos taurus.

How the pathway is wired (the order is not curated; it follows the arrows of the diagram):
1. bta-mir-34c [nucleus] leads to BCL2 [nucleus] (PMID 18803879)
2. BCL2 [nucleus] leads to vRNP translocation [nucleus]
3. BCL2 [nucleus] leads to mRNA export [nucleus] (dashed line)
4. vRNP translocation [nucleus] leads to Pathway: Viral Transcription and Replication [nucleus]
5. Pathway: Viral Transcription and Replication [nucleus] leads to Pathway: Virus Assembly and Release
6. Influenza A virus -- Influenza A virus
7. Glutathione [nucleus] leads to expression of late viral protein [nucleus]
8. Glutathione [nucleus] leads to mRNA export [nucleus] (dashed line)
9. expression of late viral protein [nucleus] leads to Pathway: Viral Transcription and Replication [nucleus]
10. expression of late viral protein [nucleus] leads to vRNP translocation [nucleus] (dashed line)

Also drawn, without a connecting line: vRNPs (NP:PB2:PB1:PA complex); Influenza A virus (matrix protein 1:PB1-F2 protein:neuraminidase:NS1:polymerase 1:PB2:NS2:nucleocapsid protein:haemagglutinin:matrix protein 2:PA complex); haemagglutinin; N-Acetylneuraminic acid; vRNPs

Members (2): BCL2, bta-mir-34c

Compounds: Glutathione (HMDB0000125), N-Acetylneuraminic acid (HMDB0000230)

Pathway name: Influenza A virus infection
Organism: Bos taurus. WikiPathways WP3214.
This pathway was inferred from Homo sapiens pathway WP1438 with a 10.0% conversion rate.
Classified as: influenza A pathway

The Influenza A virus infection pathway provides an overview of the key steps in the infection including virus assembly and release and viral transcription and replication.

Diagram labels: Cytoplasm; Endosome; Nucleus; (-)
References:
- Ji Q et al. (2008) Restoration of tumor suppressor miR-34 inhibits human p53-mutant gastric cancer tumorspheres. BMC Cancer. PMID 18803879